(Glc)1 (Xyl)2 (Ser)1
KEGG glycan G10913

Properties:
Mass: 426.4 (Ser)
Composition: (Glc)1 (Xyl)2 (Ser)1
